Reaction: (R)-carnitine (MNXM1105737) [side 1] + Vaccenyl carnitine (MNXM9222) [side 2] = (R)-carnitine (MNXM1105737) [side 2] + Vaccenyl carnitine (MNXM9222) [side 1]
Mass and charge balanced. Transport between compartments.
Compounds:
- (R)-carnitine (MNXM1105737; chebi:16347), C7H15NO3, charge 0, SMILES C[N+](C)(C)C[C@H](O)CC(=O)[O-]
- Vaccenyl carnitine (MNXM9222; biggM:vacccrn), C25H47NO4, charge 0, SMILES CCCCCC/C=C/CCCCCCCCCC(=O)OC(CC(=O)[O-])C[N+](C)(C)C

The same reaction in each source database:
- BiGG: L-Carnitine [mitochondrion] + Vaccenyl carnitine [cytosol] = L-Carnitine [cytosol] + Vaccenyl carnitine [mitochondrion]

Names: HMR 2661

Source identifiers: BiGG HMR_2661
MetaNetX MNXR158555
